RHEA:68288: heptanoyl-CoA + L-seryl-[protein] = O-heptanoyl-L-seryl-[protein] + CoA

Left side:
- heptanoyl-CoA [heptanoyl-CoA(4−)]: CHEBI:78811; formula C28H44N7O17P3S, charge -4; SMILES CCCCCCC(=O)SCCNC(=O)CCNC(=O)[C@H](O)C(C)(C)COP(=O)([O-])OP(=O)([O-])OC[C@H]1O[C@@H](n2cnc3c(N)ncnc32)[C@H](O)[C@@H]1OP(=O)([O-])[O-]
- L-seryl-[protein]: GENERIC:9863; reactive part L-serine residue (CHEBI:29999)
Right side:
- O-heptanoyl-L-seryl-[protein]: GENERIC:17464; reactive part O-heptanoyl-L-serine residue (CHEBI:177290)
- CoA [coenzyme A(4−)]: CHEBI:57287; formula C21H32N7O16P3S, charge -4; SMILES CC(C)(COP(=O)([O-])OP(=O)([O-])OC[C@H]1O[C@@H](n2cnc3c(N)ncnc32)[C@H](O)[C@@H]1OP(=O)([O-])[O-])[C@@H](O)C(=O)NCCC(=O)NCCS
Reaction SMILES (left to right): CCCCCCC(=O)SCCNC(=O)CCNC(=O)[C@H](O)C(C)(C)COP(=O)([O-])OP(=O)([O-])OC[C@H]1O[C@@H](N2C=NC3=C2N=CN=C3N)[C@H](O)[C@@H]1OP(=O)([O-])[O-].*N[C@@H](CO)C(*)=O>>*N[C@@H](COC(=O)CCCCCC)C(*)=O.CC(C)(COP(=O)([O-])OP(=O)([O-])OC[C@H]1O[C@@H](N2C=NC3=C2N=CN=C3N)[C@H](O)[C@@H]1OP(=O)([O-])[O-])[C@@H](O)C(=O)NCCC(=O)NCCS
Status: approved, chemically balanced.
Gene Ontology function: GO:0016412 serine O-acyltransferase activity
Specific form of: L-seryl-[protein] + a fatty acyl-CoA = O-fatty acyl-L-seryl-[protein] + CoA (RHEA:68272)

Enzymes curated in Swiss-Prot (4 proteins, 4 organisms):
- Homo sapiens (Human): MBOAT4, Membrane-bound ghrelin O-acyltransferase MBOAT4 (Q96T53; physiological direction left-to-right; experimental; PMID:18443287)
- Danio rerio (Zebrafish) (Brachydanio rerio): mboat4, Membrane-bound ghrelin O-acyltransferase mboat4 (B1Q006; physiological direction left-to-right; by similarity)
- Mus musculus (Mouse): Mboat4, Membrane-bound ghrelin O-acyltransferase MBOAT4 (P0C7A3; physiological direction left-to-right; by similarity)
- Rattus norvegicus (Rat): Mboat4, Membrane-bound ghrelin O-acyltransferase MBOAT4 (B1Q005; physiological direction left-to-right; by similarity)

Literature: PMID:18443287
